Reaction: NADH (MNXM10) + H(+) (MNXM1) + keto-D-fructuronate (MNXM731184) = L-gulonate (MNXM1927) + NAD(+) (MNXM8)
Mass and charge balanced.

The same reaction in each source database:
- MetaCyc: L-gulonate + NAD+ => D-fructuronate + NADH + H+
- Rhea: L-gulonate + NAD(+) = keto-D-fructuronate + NADH + H(+)
- ModelSEED: NAD + Gulonate = NADH + H+ + FRUCTURONATE

Names: L-gulonate 5-dehydrogenase
EC numbers: 1.1.1.380 (L-gulonate 5-dehydrogenase)
Source identifiers: MetaCyc RXN-15920, Rhea 43496, ModelSEED rxn46223
MetaNetX MNXR150928
